Proposed role of stem-progenitor cells in leiomyoma pathogenesis
Ovarian steroids, stem cells and uterine leiomyoma: therapeutic implications. Molly B. Moravek, et al. Hum Reprod Update. 2015 Jan;21(1):1-12. PMC4255606, Figure 4

Proposed role of stem-progenitor cells in leiomyoma pathogenesis. It has been proposed that a single myometrial stem-progenitor cell goes through tumorigenic transformation following a cellular insult and gives rise to daughter leiomyoma stem-progenitor cells, which proliferate, undergo self-renewal and clonally expand in response to steroid hormones via paracrine signaling from surrounding differentiated myometrial and leiomyoma cells. Pathways involved in the paracrine signaling have not been fully elucidated, but there is recent evidence for a critical role of the WNT/β-catenin pathway. Treatments targeting these paracrine interactions, or the stem-progenitor cells themselves, could not only treat existing leiomyoma, but also possibly prevent the development and growth of new tumors.

Candidate Homo sapiens genes, from OCR of the figure and alias matching: CTNNB1, HMGA2, MED12
